Schematic summary of the findings
Tumour compartment transcriptomics demonstrates the activation of inflammatory and odontogenic programmes in human adamantinomatous craniopharyngioma and identifies the MAPK/ERK pathway as a novel therapeutic target. John R. Apps, et al. Acta Neuropathol. 2018;135(5):757-777. PMC5904225, F10

Schematic summary of the findings. Molecular and histological relationships between ACP pathogenesis and tooth development. The enamel knot and the β-catenin-accumulating clusters, which both have similar expression profiles and comparable histology, act as signalling hubs through the secretion of a several growth factors acting in an autocrine and/or paracrine manner on the surrounding cells, i.e. the enamel epithelium/dental mesenchyme in the forming tooth or the palisading epithelium, stellate reticulum and glial reactive tissue in ACP. Reciprocal signalling from surrounding tissues to the enamel knot and clusters is indicated by double-headed arrows. In the glial reactive tissue, cholesterol crystals activate the inflammasomes resulting in the secretion of IL1B, which in turn acts on the local immune effector cells to drive an inflammatory response

Possible Homo sapiens genes, matched automatically to the figure's text: IL6, CXCL8, CCL2, IL1B
